Reaction: UDP-N-acetyl-D-glucosamine + Lipopolysaccharide <-> UDP + N-Acetyl-D-glucosaminyllipopolysaccharide (SABIO-RK)

Escherichia coli: Hexosyltransferases (EC 2.4.1).
  - UDP-N-acetyl-D-glucosamine + Lipopolysaccharide => UDP + N-Acetyl-D-glucosaminyllipopolysaccharide; pH 8.5, 37 °C; concentration(UDP-N-acetyl-D-glucosamine) 0 to 0.0004 M, Km(UDP-N-acetyl-D-glucosamine) 9e-05 M